DCA activates the epidermal growth factor receptor (EGFR), initiating downstream signaling cascades such as the PI3K/Akt pathway
Gut microbial metabolites in colorectal cancer: dual roles in tumorigenesis, immune crosstalk, and therapeutic innovation. Yutao Jin, et al. Front Cell Infect Microbiol. 2026 May 28;16(NA). PMC13253271, F2

DCA activates the epidermal growth factor receptor (EGFR), initiating downstream signaling cascades such as the PI3K/Akt pathway. Subsequently, PI3K upregulates β-catenin signaling, likely by inactivating glycogen synthase kinase 3β (GSK3B). This inactivation prevents the formation of the β-catenin destruction complex, leading to β-catenin accumulation, activation of Wnt downstream signaling, and ultimately tumorigenesis [35]. From a dietary perspective, a high-fat diet enriches gut microbes like Clostridium, which produce secondary bile acids. These bile acids can disrupt cell mitosis, induce DNA damage, and promote reactive oxygen species (ROS) production. Supporting this, in vitro studies have confirmed that deoxycholic acid promotes the proliferation of human colon adenoma (AA/C1) cells and inhibits their apoptosis, thereby driving colorectal carcinogenesis. By Figdraw

Candidate Homo sapiens genes, from OCR of the figure and alias matching: EGFR, ZNRF3, APC, CTNNB1
